Caption: Proposed Biosynthetic Pathway of Enantiomeric Alkaloids in A. protuberus (formerly Aspergillus sp. MF297-2) and A. amoenus (formerly A. versicolor NRRL 35600).
Paper: Isolation of Notoamide S and Enantiomeric 6-epi-Stephacidin A from the Fungus Aspergillus amoenus: Biogenetic Implications. Hikaru Kato, et al. Org Lett. ;17(3):700-703. PMC4456087, S1
Pathway figure: Proposed Biosynthetic Pathway of Enantiomeric Alkaloids in A
